Possible Homo sapiens genes, matched automatically to the figure's text: ATP2A1, ATP2A2, ATP2A3, STAT3

Caption: The involvement of STAT3 in the regulation of ER activity. STAT3 decreases cellular death under different conditions through its ER-dependent activity. Following I/R, JAK2-STAT3 pathway rescues SERCA expression and activity, which reduces the ER stress occurring during I/R injury. This reduces cell death and helps in inducing the infarct size. In addition, STAT3 modulates the ER-mitochondrial calcium release by directly interacting with IP3R3 and facilitating its degradation. This consequently leads to a decrease in the calcium release from ER to mitochondria, and thus causes a decrease in apoptotic cell death. The S727 STAT3 residue plays a regulatory role. The images of ER and mitochondria were adapted from Servier Medical Art (https://smart.servier.com/).
Paper: An Update on the Multifaceted Roles of STAT3 in the Heart. Zeina Harhous, et al. Front Cardiovasc Med. 2019;6:150. PMC6823716, F2
Pathway figure: The involvement of STAT3 in the regulation of ER activity
